A KEGG ortholog group

[Functional classification]
  KEGG Orthology (KO) > Brite Hierarchies > Protein families: genetic information processing > Transcription machinery
  KEGG Orthology (KO) > Brite Hierarchies > Protein families: genetic information processing > Ribosome biogenesis
  Transcription machinery > Prokaryotic type > Bacterial type > Other transcription-related factors > RNA polymerase-associated proteins
  Ribosome biogenesis > Prokaryotic type > rRNA transcription factors

The ortholog described above: transcription termination/antitermination protein NusG
KEGG ortholog K02601
Symbol: nusG

[Genes in model organisms]
  Escherichia coli K-12 MG1655: nusG
  Bacillus subtilis subsp. subtilis 168: nusG
  Mycobacterium tuberculosis H37Rv: nusG
  Pseudomonas aeruginosa PAO1: nusG
  Synechocystis sp. PCC 6803: nusG

[Cross-references]
  COG: COG0250
  GO: 0006353

[References]
  Torres M et al. In vivo effect of NusB and NusG on rRNA transcription antitermination. J Bacteriol 186:1304-10 (2004) doi:10.1128/JB.186.5.1304-1310.2004
  Downing WL et al. Sequence and transcriptional pattern of the essential Escherichia coli secE-nusG operon. J Bacteriol 172:1621-7 (1990) PMID:2137819
